triphenyl phosphite
Homo sapiens, Comparative Toxicogenomics Database, MeSH C013318

Triphenyl phosphite results in increased activity of protein:
- CASP3 (PMID 11032765)

Triphenyl phosphite affects the activity of protein:
- PPARG (PMID 26172262)

Interactions in context:
- Cyclosporine inhibits the reaction [triphenyl phosphite results in increased activity of CASP3 protein] (PMID 11032765)

Effects on cell and tissue processes:
- triphenyl phosphite results in increased positive regulation of apoptotic process, in Neural Stem Cells, Cell Line, Tumor (PMID 11032765)
